Droxicam (INN)
KEGG drug D07267

## Properties
  Formula: C16H11N3O5S
  Exact mass: 357.0419
  Mol weight: 357.34

## Efficacy
  Anti-inflammatory, COX inhibitor

## Targets
  PTGS1 (COX1)
  PTGS2 (COX2)

## Pathways of the targets
  Arachidonic acid metabolism (hsa00590)

## Class
  Anti-inflammatory
  DG01504  Nonsteroidal anti-inflammatory drug (NSAID)
  DG01910  Anti-inflammatory drug, oxicams

## Classification
  Anatomical Therapeutic Chemical (ATC) classification > M MUSCULO-SKELETAL SYSTEM > M01 ANTIINFLAMMATORY AND ANTIRHEUMATIC PRODUCTS > M01A ANTIINFLAMMATORY AND ANTIRHEUMATIC PRODUCTS, NON-STEROIDS > M01AC Oxicams > M01AC04 Droxicam
  Drug groups > Anti-inflammatory > DG01504  Nonsteroidal anti-inflammatory drug (NSAID) > DG01910  Anti-inflammatory drug, oxicams
  Target-based classification of drugs > Enzymes > Oxidoreductases (EC1) > Prostaglandin synthase > PTGS1 (COX1)
  Target-based classification of drugs > Enzymes > Oxidoreductases (EC1) > Prostaglandin synthase > PTGS2 (COX2)

## Comment
  Oxicams
  Nonsteroidal anti-inflammatory drug (NSAID)
  ATC code: M01AC04

## Cross-references
  CAS: 90101-16-9
  PubChem: 51091605
  ChEBI: 76133
  LigandBox: D07267
  NIKKAJI: J25.832F
